Text mining of the figure suggests these Homo sapiens genes: TGFB3, CDC42, TAB1, RUNX2, INS, IGF1, DLX5, IL6

Caption: MAPK pathway directs WJ-MSCs into osteoblasts
Paper: The Molecular Regulatory Mechanism in Multipotency and Differentiation of Wharton’s Jelly Stem Cells. Li Ma, et al. Int J Mol Sci. 2023 Aug;24(16). PMC10454700, F4
Pathway figure: Molecular Regulatory Mechanism in Multipotency and Differentiation of Wharton’s Jelly Stem Cells
